# Arotinolol hydrochloride (JP18)
KEGG drug D01830
Also called: Almarl (TN)

[Properties]
* Formula: C15H21N3O2S3. HCl
* Exact mass: 407.0563
* Mol weight: 408.01

[Efficacy]
* Antiarrhythmic, Antihypertensive, Vasodilator, Adrenergic receptor antagonist

[Targets]
* ADRA1
* ADRB1
* ADRB2

[Pathways of the targets]
* Calcium signaling pathway (hsa04020)
* cGMP-PKG signaling pathway (hsa04022)
* cAMP signaling pathway (hsa04024)
* Neuroactive ligand-receptor interaction (hsa04080)
* Adrenergic signaling in cardiomyocytes (hsa04261)
* Vascular smooth muscle contraction (hsa04270)

[Class]
* Cardiovascular agent
* DG01466  Adrenergic receptor antagonist
* DG03180  alpha1 and beta-Adrenergic receptor antagonist
* DG01653  Antiarrhythmics
* DG01806  Class II antiarrhythmic agent
* DG03231  Antihypertensive
* DG03180  alpha1 and beta-Adrenergic receptor antagonist

[Classification]
* Therapeutic category of drugs in Japan > 2  Agents affecting individual organs > 21  Cardiovascular agents > 212  Antiarrhythmic agents > 2123  Beta blockers
* Drug groups > Cardiovascular agent > DG01466  Adrenergic receptor antagonist > DG03180  alpha1 and beta-Adrenergic receptor antagonist > DG01303  Arotinolol
* Drug groups > Cardiovascular agent > DG01653  Antiarrhythmics > DG01806  Class II antiarrhythmic agent > DG01303  Arotinolol
* Drug groups > Cardiovascular agent > DG03231  Antihypertensive > DG03180  alpha1 and beta-Adrenergic receptor antagonist > DG01303  Arotinolol
* Drug classes > Cardiovascular agent > DG03231  Antihypertensive
* Drug classes > Cardiovascular agent > DG01653  Antiarrhythmics
* Target-based classification of drugs > G Protein-coupled receptors > Rhodopsin family > Adrenaline > ADRA1
* Target-based classification of drugs > G Protein-coupled receptors > Rhodopsin family > Adrenaline > ADRB1
* Target-based classification of drugs > G Protein-coupled receptors > Rhodopsin family > Adrenaline > ADRB2
* Drugs listed in the Japanese Pharmacopoeia > Chemicals

[Comment]
* Therapeutic category: 2123
* Chemical structure group: DG01303
* Product (DG01303): D01830<JP>

[Cross-references]
* CAS: 68377-91-3
* PubChem: 7848892
* LigandBox: D01830
* NIKKAJI: J365.013H
